Left side:
- L-propargylglycine [L-propargylglycine zwitterion]: CHEBI:143285; formula C5H7NO2, charge 0; SMILES C#CC[C@H]([NH3+])C(=O)[O-]
- L-glutamate [L-glutamate(1−)]: CHEBI:29985; formula C5H8NO4, charge -1; SMILES [NH3+][C@@H](CCC(=O)[O-])C(=O)[O-]
- ATP [ATP(4−)]: CHEBI:30616; formula C10H12N5O13P3, charge -4; SMILES Nc1ncnc2c1ncn2[C@@H]1O[C@H](COP(=O)([O-])OP(=O)([O-])OP(=O)([O-])[O-])[C@@H](O)[C@H]1O
Right side:
- L-gamma-glutamyl-L-propargylglycine [L-γ-glutamyl-L-propargylglycine(1−)]: CHEBI:143286; formula C10H13N2O5, charge -1; SMILES C#CC[C@H](NC(=O)CC[C@H]([NH3+])C(=O)[O-])C(=O)[O-]
- ADP [ADP(3−)]: CHEBI:456216; formula C10H12N5O10P2, charge -3; SMILES Nc1ncnc2c1ncn2[C@@H]1O[C@H](COP(=O)([O-])OP(=O)([O-])[O-])[C@@H](O)[C@H]1O
- phosphate [hydrogenphosphate]: CHEBI:43474; formula HO4P, charge -2; SMILES O=P([O-])([O-])O
- H(+) [hydron]: CHEBI:15378; formula H, charge 1; SMILES [H+]
Reaction SMILES (left to right): C#CC[C@H]([NH3+])C(=O)[O-].[NH3+][C@@H](CCC(=O)[O-])C(=O)[O-].NC1=NC=NC2=C1N=CN2[C@@H]1O[C@H](COP(=O)([O-])OP(=O)([O-])OP(=O)([O-])[O-])[C@@H](O)[C@H]1O>>C#CC[C@H](NC(=O)CC[C@H]([NH3+])C(=O)[O-])C(=O)[O-].NC1=NC=NC2=C1N=CN2[C@@H]1O[C@H](COP(=O)([O-])OP(=O)([O-])[O-])[C@@H](O)[C@H]1O.O=P([O-])([O-])O.[H+]
Status: approved, chemically balanced.

Enzymes curated in Swiss-Prot (1 proteins, 1 organisms):
- Streptantibioticus cattleyicolor (strain ATCC 35852 / DSM 46488 / JCM 4925 / NBRC 14057 / NRRL 8057) (Streptomyces cattleya): besA, L-propargylglycine--L-glutamate ligase (G8XHD8; physiological direction left-to-right; experimental; PMID:30867596)

Literature: PMID:30867596

These participants make up RHEA:59896: L-propargylglycine + L-glutamate + ATP = L-gamma-glutamyl-L-propargylglycine + ADP + phosphate + H(+)
Gene Ontology function: GO:0062145 L-propargylglycine--L-glutamate ligase activity
Cross-references: KEGG R12410
